Organism: Homo sapiens

Complexes listed under this subunit:
- Caspase 3 complex: [this subunit] x4 [ComplexPortal, PDB, SIGNOR; PMID 14755292, 10200555; PDB:6ckz, PDB:7rne, PDB:2c2o, PDB:6cl0, PDB:6bfl, PDB:1nms, PDB:6bgs, PDB:4ehl]

Subunit: CASP3